Decreased, extracellular chloride (Cl-)
Key event 1319, AOP-Wiki

Level of organisation: Molecular
Upstream events: Decreased, serotonin transporter activity

Part of:
- Network of SSRIs (selective serotonin reuptake inhibitors) (AOP 214, as key event)